TRAF2-cIAP1/BIRC2 complex

Organism: Homo sapiens

Subunits:
Baculoviral IAP repeat-containing protein 2 (BIRC2, UniProt Q13490), EC 6.3.2.-. Multi-functional protein which regulates not only caspases and apoptosis, but also modulates inflammatory signaling and immunity, mitogenic kinase signaling, and cell proliferation, as well as cell invasion and metastasis. Acts as an E3 ubiquitin-protein ligase regulating NF-kappa-B signaling and regulates both canonical and non-canonical NF-kappa-B signaling by acting in opposite directions: acts as a positive regulator of the canonical pathway and suppresses constitutive activation of non-canonical NF-kappa-B signaling. The target proteins for its E3 ubiquitin-protein ligase activity include: RIPK1, RIPK2, RIPK3, RIPK4, CASP3, CASP7, CASP8, TRAF2, DIABLO/SMAC, MAP3K14/NIK, MAP3K5/ASK1, IKBKG/NEMO, IKBKE and MXD1/MAD1. Can also function as an E3 ubiquitin-protein ligase of the NEDD8 conjugation pathway, targeting effector caspases for neddylation and inactivation. Acts as an important regulator of innate immune signaling via regulation of Toll-like receptors (TLRs), Nodlike receptors (NLRs) and RIG-I like receptors (RLRs), collectively referred to as pattern recognition receptors (PRRs). Protects cells from spontaneous formation of the ripoptosome, a large multi-protein complex that has the capability to kill cancer cells in a caspase-dependent and caspase-independent manner. Suppresses ripoptosome formation by ubiquitinating RIPK1 and CASP8. Can stimulate the transcriptional activity of E2F1. Plays a role in the modulation of the cell cycle.
TNF receptor-associated factor 2 (TRAF2, UniProt Q12933), EC 6.3.2.-. Regulates activation of NF-kappa-B and JNK and plays a central role in the regulation of cell survival and apoptosis. Required for normal antibody isotype switching from IgM to IgG. Has E3 ubiquitin-protein ligase activity and promotes 'Lys-63'-linked ubiquitination of target proteins, such as BIRC3, RIPK1 and TICAM1. Is an essential constituent of several E3 ubiquitin-protein ligase complexes, where it promotes the ubiquitination of target proteins by bringing them into contact with other E3 ubiquitin ligases. Regulates BIRC2 and BIRC3 protein levels by inhibiting their autoubiquitination and subsequent degradation; this does not depend on the TRAF2 RING-type zinc finger domain. Plays a role in mediating activation of NF-kappa-B by EIF2AK2/PKR. In complex with BIRC2 or BIRC3, promotes ubiquitination of IKBKE.